MNXR175347: cytidine diphosphodiacylglycerol pyrophosphatase

Reaction: CMP + L-PHOSPHATIDATE + 2 H(+) = CDPDIACYLGLYCEROL + H2O
Mass and charge balanced.
EC numbers: 3.6.1.26 (CDP-diacylglycerol diphosphatase)

The same reaction in each source database:
- ModelSEED rxn19268 (cytidine diphosphodiacylglycerol pyrophosphatase; CDP diacylglycerol hydrolase; CDP-diacylglycerol diphosphatase; CDP-diacylglycerol phosphatidylhydrolase; CDPDIGLYPYPHOSPHA-RXN.c): H2O + CDPDIACYLGLYCEROL = CMP + 2 H+ + L-PHOSPHATIDATE
- ModelSEED rxn19269 (cytidine diphosphodiacylglycerol pyrophosphatase; CDP diacylglycerol hydrolase; CDP-diacylglycerol diphosphatase; CDP-diacylglycerol phosphatidylhydrolase; CDPDIGLYPYPHOSPHA-RXN.p): H2O + CDPDIACYLGLYCEROL = CMP + 2 H+ + L-PHOSPHATIDATE
